MNXR146603: tryptophan--tRNA ligase

Reaction: diphosphate + AMP + L-Tryptophanyl-tRNA(Trp) = ATP + L-tryptophan + a tRNATrp
Not balanced or not checked.
Compounds:
- diphosphate (MNXM11; chebi:33019), HO7P2, charge -3, SMILES [H]OP(=O)([O-])OP(=O)([O-])[O-]
- AMP (MNXM728294; chebi:456215), C10H12N5O7P, charge -2, SMILES NC1=NC=NC2=C1N=CN2[C@@H]1O[C@H](COP(=O)([O-])[O-])[C@@H](O)[C@H]1O
- L-Tryptophanyl-tRNA(Trp) (MNXM741202; sabiorkM:3859)
- ATP (MNXM3; chebi:30616), C10H12N5O13P3, charge -4, SMILES NC1=NC=NC2=C1N=CN2[C@@H]1O[C@H](COP(=O)([O-])OP(=O)([O-])OP(=O)([O-])[O-])[C@@H](O)[C@H]1O
- L-tryptophan (MNXM741553; chebi:57912), C11H12N2O2, charge 0, SMILES [NH3+][C@@H](CC1=CNC2=C1C=CC=C2)C(=O)[O-]
- a tRNATrp (MNXM90755; metacycM:TRP-tRNAs), C28H34N11O21P3*, charge -3, SMILES [*]OP(=O)([O-])OC[C@H]1O[C@@H](N2C=CC(N)=NC2=O)[C@H](O)[C@@H]1OP(=O)([O-])OC[C@H]1O[C@@H](N2C=CC(N)=NC2=O)[C@H](O)[C@@H]1OP(=O)([O-])OC[C@H]1O[C@@H](N2C=NC3=C(N)N=CN=C32)[C@H](O)[C@@H]1O
EC numbers: 6.1.1.2 (tryptophan--tRNA ligase)

The same reaction in each source database:
- SABIO-RK 408: ATP + L-Tryptophan + tRNA(Trp) = Diphosphate + AMP + L-Tryptophanyl-tRNA(Trp)
